EGR1 (Homo sapiens): relations recorded in PhosphoSitePlus

EGR1 has its phosphorylation controlled by PRKDC [PMID 8662759, 34562454].